IRF9
Type: protein
Organism: Homo sapiens
Identifier: Q00978
Protein name: Interferon regulatory factor 9

Curated causal relations that act on it:
1. CREBBP (Histone lysine acetyltransferase CREBBP) up-regulates the activity of IRF9 by acetylation at Lys81 (TGGPAVWkTRLRCAL).
  Evidence (PMID 17923090; Homo sapiens, HEK-293 cell): CBP was also the most effective one among the acetyltransferases tested for catalyzing IRF9 acetylation in 293T cells. [²] Figure 5 (F) K81 acetylation is required for IRF9 dimerization between the N-terminal 1-118 and the C-terminal 340-393 regions. In the left panel, Myc-DBD (1- 118) of IRF9 was cotransfected with 118-393, 118-339, or 1-393 (FL) of IRF9 in 293T cells. Anti-IRF9 (C-terminal region) precipitates were analyzed with anti-Myc or anti-IRF9. Anti-IRF9 precipitates, prepared from 293T cells cotransfected with the C-terminal fragment 118-393 of IRF9 and Myctagged DBD of different forms, were analyzed with anti-Myc or anti-IRF9 (right panel).